3-hydroxyisobutyryl-CoA hydrolase
EC 3.1.2.4
Class: Hydrolases > Acting on ester bonds > Thioester hydrolases
Systematic name: 3-hydroxy-2-methylpropanoyl-CoA hydrolase
Also called: 3-hydroxy-isobutyryl CoA hydrolase; HIB CoA deacylase

[Reaction]
* 3-hydroxy-2-methylpropanoyl-CoA + H2O = CoA + 3-hydroxy-2-methylpropanoate

[Reactions in KEGG]
* 3-Hydroxypropanoate + CoA <=> 3-Hydroxypropionyl-CoA + H2O (R03158)
* (S)-3-Hydroxyisobutyryl-CoA + H2O <=> CoA + (S)-3-Hydroxyisobutyrate (R05064)
* 3-Hydroxy-2-methylpropanoyl-CoA + H2O <=> 3-Hydroxy-2-methylpropanoate + CoA (R03352)

[Substrates]
* 3-hydroxy-2-methylpropanoyl-CoA; H2O

[Products]
* CoA; 3-hydroxy-2-methylpropanoate

[Pathways]
* Valine, leucine and isoleucine degradation (map00280)
* beta-Alanine metabolism (map00410)
* Propanoate metabolism (map00640)
* Metabolic pathways (map01100)

[Comment]
* Also hydrolyses 3-hydroxypropanoyl-CoA.

[Orthologs]
* 3-hydroxyisobutyryl-CoA hydrolase (HIBCH, K05605): human HIBCH; budding yeast EHD3; Arabidopsis AT1G06550, AT2G30650, AT2G30660, AT3G24360, AT3G60510, AT4G13360, AT4G31810, CHY1

[History]
* EC 3.1.2.4 created 1961

[References]
* RENDINA G and COON MJ. Enzymatic hydrolysis of the coenzyme a thiol esters of beta-hydroxypropionic and beta-hydroxyisobutyric acids. J Biol Chem 225:523-34 (1957) PMID:13457352
